# C1b-C1y:*-O2x:C5a+O2b-C1y+O2b; C5a-C1y:*-*:C1b+C1c+O5a-C1y+C1y+O1a; O1a-O2x:*-C1y:C1c-C1y
KEGG reaction class RC01151 (atom-type changes at the reaction centre, the different atoms and the matched atoms)

Substrate-product pairs
- D-Ribose 1,5-bisphosphate / D-Ribulose 1,5-bisphosphate
- S-Methyl-5-thio-D-ribose 1-phosphate / S-Methyl-5-thio-D-ribulose 1-phosphate

Reactions
- S-Methyl-5-thio-D-ribose 1-phosphate <=> S-Methyl-5-thio-D-ribulose 1-phosphate (R04420)
- D-Ribose 1,5-bisphosphate <=> D-Ribulose 1,5-bisphosphate (R10555)

Pathways
- Pentose phosphate pathway (rn00030)
- Cysteine and methionine metabolism (rn00270)
- Metabolic pathways (rn01100)

Orthologs
- methylthioribose-1-phosphate isomerase [EC:5.3.1.23] (K08963)
- ribose 1,5-bisphosphate isomerase [EC:5.3.1.29] (K18237)
